Organism: Escherichia coli (strain SE11)

Sub-pathway: glycine from L-threonine
Step 1 of 2: L-threonine 3-dehydrogenase, gene tdh (ECSE_3899), UniProt B6I3J6, EC 1.1.1.103
  L-threonine + NAD(+) = (2S)-2-amino-3-oxobutanoate + NADH + H(+) [RHEA:13161]
  Cofactors: Zn(2+)
  Location: Cytoplasm
  Function: Catalyzes the NAD(+)-dependent oxidation of L-threonine to 2-amino-3-ketobutyrate.
  Evidence for the pathway: by sequence model

Pathway: L-threonine degradation via oxydo-reductase pathway (amino-acid degradation) in Escherichia coli (strain SE11).
